Organism: Bacillus subtilis 168
Source: SubtiWiki

Genes in order:
1. yesL (BSU_06940): unknown
2. yesM
3. yesN

Repressed by: ccpA

Operon: yesL->yesN operon
